PEF1 (Homo sapiens): relations recorded in Comparative Toxicogenomics Database
Pathway Commons computed the links between genes from records about chemicals. Many just mean that two genes share a chemical or a treatment in the cited papers.

PEF1 has its state changed by OGA.
PEF1 is affected by 5-aza-2'-deoxycytidine [PMID 23300844]; CGP 52608 [PMID 28238834]; N(alpha)-methyl-L-tryptophan [PMID 31054353]; Selenium [PMID 19244175]; Vitamin E [PMID 19244175]; acetylsalicylic acid [PMID 15928584]; aflatoxin B1 [PMID 27153756]; cadmium dichloride [PMID 24527689]; cisplatin [PMID 23300844]; doxorubicin [PMID 29803840]; enzyme inhibitor [PMID 23301498]; lead(0) [PMID 19921347]; ribonucleotide; trichostatin A [PMID 24935251]; valproic acid [PMID 24935251, 29154799]; vorinostat [PMID 22083351].
PEF1 is in a complex with RORA.